SynGO synapse annotation of Fcho1
Organism: Rattus norvegicus
Type: Gene Ontology causal activity model
Rationale: Figure 4: Confocal imaging of hippocampal neuronal cultures with co-staining for Homer1c-mCherry and FCHO1-pmCherryC1 show this protein is localized at the postsynapse. Figure 5: time-lapse experiments on neurons co-expressing Homer1c and fluorophore-tagged FCHO1 showed transient association with endocytic zones near the PSD, i.e. its average lifetime at perisynaptic sites was significantly lower compared to the average lifetime of CLCa.. Experimental description: M&M: "Hippocampal cultures were prepared from brain of embryonic day 18 (E18) Wistar rats (both genders) as described before (Scheefhals et al., 2019)" FCHO1-pmCherryC1 (Addgene plasmid #27690)
Gene products: Fcho1

Annotated activities:
1. activity of Fcho1 [PMID 35072626]
   occurs in: postsynaptic endocytic zone (part of hippocampal formation) [PMID 35072626]